Reaction: (S)-amphetamine (MNXM1370912) + L-ascorbate (MNXM727871) + O2 (MNXM735438) = (-)-norephedrine (MNXM738478) + H2O (WATER)
Not balanced or not checked.
Compounds:
- (S)-amphetamine (MNXM1370912; chebi:4469), C9H13N, charge 0, SMILES C[C@H](N)CC1=CC=CC=C1
- L-ascorbate (MNXM727871; chebi:38290), C6H7O6, charge -1, SMILES O=C1O[C@H]([C@@H](O)CO)C([O-])=C1O
- O2 (MNXM735438; chebi:15379), O2, charge 0, SMILES O=O
- (-)-norephedrine (MNXM738478; chebi:80680), C9H13NO, charge 0, SMILES C[C@H](N)[C@H](O)C1=CC=CC=C1
- H2O (WATER; mnx:WATER), H2O, charge 0, SMILES [H]O[H]

The same reaction in each source database:
- ModelSEED: O2 + L-Ascorbate + H+ + Dextroamphetamine = H2O + (-)-Norephedrine

Names: dopamine beta-monooxygenase
EC numbers: 1.14.17.1 (dopamine beta-monooxygenase)
Source identifiers: ModelSEED rxn41241
MetaNetX MNXR183930
